Organism: Homo sapiens
Category: Metabolic

Proteins:
Solute carrier family 22 member 2 (SLC22A2, O15244); Solute carrier family 22 member 1 (SLC22A1, O15245); Cytochrome P450 2D6 (CYP2D6, P10635)

Compounds and other labels in the diagram:
Procainamide

References:
PMID 29126136

Pathway: Procainamide metabolic pathway (PW124505)